Tumor Necrosis Factor (TNF)/TNF-Receptor 1 (TNFR1)-mediated signalling and cell death checkpoints
Stress Management: Death Receptor Signalling and Cross-Talks with the Unfolded Protein Response in Cancer. Elodie Lafont. Cancers (Basel). 2020 May;12(5):1113. PMC7281445, Figure 1

Tumor Necrosis Factor (TNF)/TNF-Receptor 1 (TNFR1)-mediated signalling and cell death checkpoints. Following binding of TNF to TNFR1, two complexes can be assembled: the TNFR1-associated Complex I (gene-activation) and a TNFR1-devoid Complex II (cell death induction) []. Complex I formation starts with the recruitment of TNFR1-Associated Death Domain protein (TRADD) and Receptor-Interacting serine/threonine Kinase 1 (RIPK1) to the Death Domain (DD) of TNFR1. TRADD further recruits TNFR-Associated Factor 2 (TRAF2) and cellular Inhibitor of Apoptosis Protein (cIAP)1/2. cIAP1/2 poly-ubiquitinate (ubiquitin linked through K11, K48 or K63) several components of Complex I. A recent report indicates that cIAP1, through K48 ubiquitination of RIPK1, promotes the degradation of the latter, thus limiting induction of cell death []. cIAP1/2-formed chains also recruit the Linear UBiquitin chain Assembly Complex (LUBAC), which further modifies several components with M1-linked ubiquitin, stabilizing Complex I. The absence of cIAPs and/or LUBAC results in reduced ubiquitination in, and stability of, Complex I and promotes the formation of Complex II. In complex I, cIAPs- and LUBAC-formed chains recruit the TGF-Beta Activated Kinase 1 (TAK1)/TAK1-Binding Proteins (TAB) complex and several Nuclear Factor-κB (NF-κB) Essential Modulator (NEMO)-containing complexes. The TAB/TAK complex activates Mitogen-Activated Protein Kinase (MAPK) pathways and allows for the activation of the NF-κB pathway by NEMO/Inhibitor of NF-κB Kinase α (IKKα)/IKKβ. IKKα/β, IKKε and TANK-Binding Kinase 1 (TBK1) directly phosphorylate RIPK1 [,,,] and thereby inhibit its autoactivation (checkpoints #1 and #2). This impedes RIPK1 detachment from Complex I and thus Complex II formation. A similar function is fulfilled by the p38 MAPK target MK2 [,,] in the cytosol (checkpoint # 3). Downstream TNF-target genes include deubiquitinases (like CYLD and A20), pro-inflammatory cytokines, as well as proteins like cellular FLICE-Like Inhibitory Protein (cFLIP) which inhibit cell death initiation (cf part 1.3) at the level of complex II (checkpoint # 4) []. Whilst not represented here, some ubiquitinated RIPK1 and RIPK3 have also been detected in Complex II.

Candidate Homo sapiens genes, from OCR of the figure and alias matching: TNF, RIPK1, TANK, SPATA2, MLKL, TRADD, RIPK3
